# death-associated protein kinase
KEGG ortholog K08803
Symbol: DAPK
EC: 2.7.11.1

Pathways
Autophagy - animal (map04140)
Pathways in cancer (map05200)
Bladder cancer (map05219)

Diseases
Bladder cancer (H00022)

Functional classification
KEGG Orthology (KO) > Brite Hierarchies > Protein families: metabolism > Protein kinases
Enzymes > 2. Transferases > 2.7  Transferring phosphorus-containing groups > 2.7.11  Protein-serine/threonine kinases > 2.7.11.1  non-specific serine/threonine protein kinase
Protein kinases > Serine/threonine kinases: CAMK group > DAPK family

Genes in model organisms
Homo sapiens (human): DAPK1, DAPK3, DAPK2
Mus musculus (house mouse): Dapk2, Dapk3, Dapk1
Caenorhabditis elegans (nematode): dapk-1
Rattus norvegicus (rat): Dapk2, Dapk1, Dapk3
Danio rerio (zebrafish): si:dkey-240h12.4, dapk2b, dapk1, dapk3, dapk2a

References
Deiss LP et al. Identification of a novel serine/threonine kinase and a novel 15-kD protein as potential mediators of the gamma interferon-induced cell death. Genes Dev 9:15-30 (1995) PMID:7828849
